Data on one enzyme class from the literature (BRENDA) (part 4 of 4)
Reaction: beta-D-fructose 2,6-bisphosphate + H2O = D-fructose 6-phosphate + phosphate

Cavalier, M.C.; Kim, S.G.; Neau, D.; Lee, Y.H. Molecular basis of the fructose-2,6-bisphosphatase reaction of PFKFB3: transition state and the C-terminal function (2012), Proteins, 80, 1143-1153.
Organisms: Homo sapiens
Natural substrates and products: beta-D-fructose 2,6-bisphosphate + H2O -> D-fructose 6-phosphate + phosphate
Crystal structure: in complex with D-fructose 6-phosphate, diphosphate, or AlF4, sitting drop vapor diffusion method, using 100 mM Tris-HCl, pH 7.5, 20-25% (w/v) ethylene glycol, 200-400 mM tartaric acid, 5% (v/v) glycerol, and 12% (w/v) polyethylene glycol 4000
Cloning: expressed in Escherichia coli BL21(DE3) cells
Purification: Ni-NTA affinity column chromatography

Lea, M.A.; Guzman, Y.; Desbordes, C. Inhibition of growth by combined treatment with inhibitors of lactate dehydrogenase and either phenformin or inhibitors of 6-phosphofructo-2-kinase/fructose-2,6-bisphosphatase 3 (2016), Anticancer Res., 36, 1479-1488 .
Organisms: Homo sapiens
Inhibitors (-): 1-(3-pyridinyl)-3-(2-quinolinyl)-2-propen-1-one; 1-(4-pyridinyl)-3-(2-quinolinyl)-2-propen-1-one
Source tissue: 5637 cell; Caco-2 cell; HCT-116 cell; HT-1197 cell; HT-1376 cell; HT-29 cell; RT-4 cell; SW-780 cell; T-24 cell; TCC-SUP cell; UM-UC-3 cell
Application: medicine in colonic and bladder cancer cells, additive growth inhibitory effects are seen with phenformin and with an inhibitor of 6-phosphofructo-2-kinase/fructose-2,6-bisphosphatase 3. The increased acidification of the culture medium and glucose uptake caused by phenformin is blocked by combined treatment with PFKFB3 inhibitors

Yalcin, A.; Solakoglu, T.H.; Ozcan, S.C.; Guzel, S.; Peker, S.; Celikler, S.; Balaban, B.D.; Sevinc, E.; Gurpinar, Y.; Chesney, J.A. 6-phosphofructo-2-kinase/fructose 2,6-bisphosphatase-3 is required for transforming growth factor beta1-enhanced invasion of Panc1 cells invitro (2017), Biochem. Biophys. Res. Commun., 484, 687-693 .
Organisms: Homo sapiens
Function: physiological function (Transforming growth factor TGFbeta1 induces isoform PFKFB3 expression and stimulates glycolysis in Panc1 cells. siRNA silencing of PFKFB3 prevents the stimulation of glycolysis and in vitro invasion ability of Panc1 cells by TGFbeta1. PFKFB3 silencing suppresses the TGFbeta1-mediated induction of the Snail protein)
Source tissue: PANC-1 cell

Tang, Y.; Kwon, H.; Neel, B.A.; Kasher-Meron, M.; Pessin, J.B.; Yamada, E.; Pessin, J.E. The fructose-2,6-bisphosphatase TIGAR suppresses NF-kappaB signaling by directly inhibiting the linear ubiquitin assembly complex LUBAC (2018), J. Biol. Chem., 293, 7578-7591 .
Organisms: Mus musculus
Function: physiological function (TIGAR potently inhibits NF-kappaB-dependent gene expression by suppressing the upstream activation of IKKbeta phosphorylation and kinase activation. Inhibition occurs through a direct binding competition between NEMO and TIGAR for association with the linear ubiquitination assembly complex LUBAC. A TIGAR phosphatase activity-deficient mutant is equally effective as wild-type TIGAR in inhibiting NEMO linear ubiquitination. TIGAR knockout mice display enhanced adipose tissue NF-kappaB signaling, and adipocyte-specific overexpression of TIGAR suppresses adipose tissue NF-kappaB signaling)
Source tissue: 3T3-L1 cell

Ros, S.; Floeter, J.; Kaymak, I.; Da Costa, C.; Houddane, A.; Dubuis, S.; Griffiths, B.; Mitter, R.; Walz, S.; Blake, S.; Behrens, A.; Brindle, K.M.; Zamboni, N.; Rider, M.H.; Schulze, A. 6-Phosphofructo-2-kinase/fructose-2,6-biphosphatase 4 is essential for p53-null cancer cells (2017), Oncogene, 36, 3287-3299 .
Organisms: Homo sapiens
Function: physiological function tumor suppressor p53 regulates the expression of PFKFB4 and p53-deficient cancer cells are highly dependent on the function of the enzyme. Depletion of PFKFB4 from p53-deficient cancer cells increases levels of fructose-2,6-bisphosphate, leading to increased glycolytic activity but decreased routing of metabolites through the oxidative arm of the pentose-phosphate pathway. PFKFB4 is also required to support the synthesis and regeneration of nicotinamide adenine dinucleotide phosphate (NADPH) in p53-deficient cancer cells. Depletion of PFKFB4-attenuates cellular biosynthetic activity and results in the accumulation of reactive oxygen species and cell death in the absence of p53. Silencing of PFKFB4-induces apoptosis in p53-deficient cancer cells in vivo and interferes with tumor growth
Expression: p53 downregulates PFKFB4 expression by binding to its promoter and mediating transcriptional repression via histone deacetylases (down-regulated)
Source tissue: HCT-116 cell
Application: medicine tumor suppressor p53 regulates the expression of PFKFB4 and p53-deficient cancer cells are highly dependent on the function of the enzyme. Depletion of PFKFB4 from p53-deficient cancer cells increases levels of the allosteric regulator fructose-2,6-bisphosphate, leading to increased glycolytic activity but decreased routing of metabolites through the oxidative arm of the pentose-phosphate pathway. PFKFB4 is also required to support the synthesis and regeneration of nicotinamide adenine dinucleotide phosphate (NADPH) in p53-deficient cancer cells. Depletion of PFKFB4-attenuated cellular biosynthetic activity and results in the accumulation of reactive oxygen species and cell death in the absence of p53. Silencing of PFKFB4-induces apoptosis in p53-deficient cancer cells in vivo and interferes with tumor growth

Du, J.Y.; Wang, L.F.; Wang, Q.; Yu, L.D. miR-26b inhibits proliferation, migration, invasion and apoptosis induction via the downregulation of 6-phosphofructo-2-kinase/fructose-2,6-bisphosphatase-3 driven glycolysis in osteosarcoma cells (2015), Oncol. Rep., 33, 1890-1898 .
Organisms: Homo sapiens
Function: physiological function (overexpression of microRNA miR-26b represses PFKFB3 mRNA and protein levels followed by modulation of the expression of glycolytic components such as LDHA, GLUT-1 and markers of invasion and cell cycle such as MMP-9, MMP-2, cyclin D1 and p27. The binding site for miR-26b is predicted in the 3'-untranslated region of the PFKFB3 gene)
Source tissue: U2-OS cell

Yan, S.; Wei, X.; Xu, S.; Sun, H.; Wang, W.; Liu, L.; Jiang, X.; Zhang, Y.; Che, Y. 6-Phosphofructo-2-kinase/fructose-2,6-bisphosphatase isoform 3 spatially mediates autophagy through the AMPK signaling pathway (2017), Oncotarget, 8, 80909-80922 .
Organisms: Homo sapiens
Function: physiological function (both a PFKFB3 inhibitor or PFKFB3 silencing by siRNA suppress the basal and the H2O2-induced autophagy concomitantly with the inhibition of AMPK activity. Overexpression of wild-type PFKFB3 promotes H2O2-induced autophagy, but mutant K472/473A, which lost nuclear localizing property, inhibits the autophagic process. The K472/473A mutant stimulates more lactate production, and decreases the activity of AMPK compared to the wild-type)
Localisation: cytoplasm; nucleus
Source tissue: ACHN cell; HeLa cell
Variants: K472/473A (mutant fails to localize in nucleus, mainly localizes in cytoplasm. The mutant inhibits the autophagic process, stimulates lactate production, and decreases the activity of AMPK compared to the wild-type)

Crochet, R.; Kim, J.; Lee, H.; Yim, Y.; Kim, S.; Neau, D.; Lee, Y. Crystal structure of heart 6-phosphofructo-2-kinase/fructose-2,6-bisphosphatase (PFKFB2) and the inhibitory influence of citrate on substrate binding (2017), Proteins, 85, 117-124 .
Organisms: Bos taurus, Homo sapiens
Crystal structure: to 1.8 A resolution. Citrate cocrystallizes in the 2-kinase domain, occupying the fructose-6-phosphate binding-site and extending into the gamma-phosphate binding pocket of ATP. In complex with ADP, ADP mimicks the catalytic binding mode of ATP [Bos taurus]; to 2.0 A resolution. Citrate cocrystallizes in the 2-kinase domain, occupying the fructose-6-phosphate binding-site and extending into the gamma-phosphate binding pocket of ATP. In complex with ATP analogue AMPPNP, the presence of a gamma-phosphate makes adoption of the catalytic ATP binding mode impossible for AMPPNP, forcing the analogue to bind atypically with concomitant conformational changes to the ATP binding-pocket [Homo sapiens]

Enzyme: EC 3.1.3.46: fructose-2,6-bisphosphate 2-phosphatase.
Cavalier 2012, Protein: PFKFB3 (Q16875)
Cavalier 2012, Names used: 6-phosphofructo-2-kinase/fructose-2,6-bisphosphatase; PFKFB3 (isoform)
Lea 2016, Protein: PFKFB3 (Q16875) (isoform PFKFB3, bifunctional 6-phosphofructo-2-kinase/fructose-2,6-bisphosphatase, EC 2.7.1.105 and EC 3.1.3.46, respectively)
Lea 2016, Names used: PFKFB3
Yalcin 2017, Protein: PFKFB3 (Q16875) (isoform PFKFB3, bifunctional 6-phosphofructo-2-kinase/fructose-2,6-bisphosphatase, EC 2.7.1.105 and EC 3.1.3.46, respectively)
Tang 2018, Protein: Tigar (Q8BZA9)
Tang 2018, Names used: TIGAR
Ros 2017, Protein: PFKFB4 (Q16877) (isoform PFKFB4, bifunctional 6-phosphofructo-2-kinase/fructose-2,6-bisphosphatase, EC 2.7.1.105 and EC 3.1.3.46, respectively)
Ros 2017, Names used: PFKFB4
Du 2015, Protein: PFKFB3 (Q16875) (isoform PFKFB3, bifunctional 6-phosphofructo-2-kinase/fructose-2,6-bisphosphatase, EC 2.7.1.105 and EC 3.1.3.46, respectively)
Yan 2017, Protein: PFKFB3 (Q16875) (isoform PFKFB3, bifunctional 6-phosphofructo-2-kinase/fructose-2,6-bisphosphatase, EC 2.7.1.105 and EC 3.1.3.46, respectively)
Crochet 2017, Protein: PFKFB2 (P26285) (isoform PFKFB2, bifunctional 6-phosphofructo-2-kinase/fructose-2,6-bisphosphatase, EC 2.7.1.105 and EC 3.1.3.46, respectively) [Bos taurus]; PFKFB2 (O60825) (isoform PFKFB2, bifunctional 6-phosphofructo-2-kinase/fructose-2,6-bisphosphatase, EC 2.7.1.105 and EC 3.1.3.46, respectively) [Homo sapiens]
Crochet 2017, Names used: PFKFB2 [Homo sapiens, Bos taurus]